Enzyme: 4-hydroxybenzaldehyde dehydrogenase (NAD+)
EC 1.2.1.64
Class: Oxidoreductases > Acting on the aldehyde or oxo group of donors > With NAD+ or NADP+ as acceptor
Systematic name: 4-hydroxybenzaldehyde:NAD+ oxidoreductase
Also called: p-hydroxybenzaldehyde dehydrogenase (ambiguous); 4-hydroxybenzaldehyde dehydrogenase (ambiguous)

[Reaction]
4-hydroxybenzaldehyde + NAD+ + H2O = 4-hydroxybenzoate + NADH + 2 H+

[Reactions in KEGG]
4-Hydroxybenzaldehyde + NAD+ + H2O <=> 4-Hydroxybenzoate + NADH + H+ (R01293)
3-Hydroxybenzaldehyde + NAD+ + H2O <=> 3-Hydroxybenzoate + NADH + H+ (R07667)

[Substrates]
4-hydroxybenzaldehyde; NAD+; H2O

[Products]
4-hydroxybenzoate; NADH; H+

[Pathways]
Toluene degradation (map00623)
Aminobenzoate degradation (map00627)
Microbial metabolism in diverse environments (map01120)

[Comment]
The bacterial enzyme (characterized from an unidentified denitrifying bacterium) is involved in an anaerobic toluene degradation pathway. The plant enzyme is involved in formation of 4-hydroxybenzoate, a cell wall-bound phenolic acid that plays a major role in plant defense against pathogens. cf. EC 1.2.1.96, 4-hydroxybenzaldehyde dehydrogenase (NADP+).

[History]
EC 1.2.1.64 created 2000, modified 2015

[References]
Bossert ID et al. Anaerobic oxidation of p-cresol mediated by a partially purified methylhydroxylase from a denitrifying bacterium. J Bacteriol 171:2956-62 (1989) PMID:2722739
Sircar D and Mitra A. Evidence for p-hydroxybenzoate formation involving enzymatic phenylpropanoid side-chain cleavage in hairy roots of Daucus carota. J Plant Physiol 165:407-14 (2008) PMID:17658659
